Lead
Myodes glareolus, Comparative Toxicogenomics Database, MeSH D007854

Lead results in decreased activity of protein:
- GPX1 (PMID 16674991)
